Curated chemical-gene interactions, Comparative Toxicogenomics Database
Organism: Equus caballus

Effects on cell and tissue processes:
- the compound inhibits the reaction [Tetradecanoylphorbol Acetate results in increased reactive oxygen species metabolic process], in Neutrophils (PMID 24060682)

Compound: Propyl Gallate (MeSH D011435)
